atp2a2b (ZFIN:ZDB-GENE-030131-867)
Organism: Danio rerio
Type: Gene Ontology causal activity model

Annotated activities:
- atp2a2b acts causally upstream of or within determination of heart left/right asymmetry [mutant phenotype: PMID 31075101]